One subsystem of Yilmaz2016 - Genome scale metabolic model - Caenorhabditis elegans (iCEL1273) (BioModels MODEL1604210000), a genome-scale metabolic model of Caenorhabditis elegans: 9 reactions and 5 genes.

1. phosphoglycolate phosphatase
   2-Phosphoglycolate + H2O → Glycolate + Phosphate  (cytosol)
   Genes: pgph-3 [C53A3.2] or pgph-2 [F44E7.2] or pgph-1 [K09H11.7]

2. Glycolate:oxygen 2-oxidoreductase
   Glycolate + O2 → Glyoxylate + Hydrogen peroxide  (cytosol)
   Genes: F41E6.5

3. malate synthase
   Acetyl-CoA + Glyoxylate + H2O → CoA + H+ + L-Malate  (cytosol)
   Genes: icl-1

4. isocitrate lyase
   Isocitrate ⇌ Glyoxylate + Succinate  (cytosol)
   Genes: icl-1

5. hydroxypyruvate decarboxylase
   H+ + Hydroxypyruvate → CO2 + Glycolaldehyde  (cytosol)
   Genes: unknown gene

6. isocitrate lyase
   Isocitrate ⇌ Glyoxylate + Succinate  (mitochondria)
   Genes: icl-1

7. malate synthase
   Acetyl-CoA + Glyoxylate + H2O → CoA + H+ + L-Malate  (mitochondria)
   Genes: icl-1

8. hydroxypyruvate decarboxylase
   H+ + Hydroxypyruvate → CO2 + Glycolaldehyde  (mitochondria)
   Genes: unknown gene

Boundary reactions, cytosol, leaves the system: 2-Phosphoglycolate.

Genes: F41E6.5, pgph-3, pgph-2, pgph-1, icl-1

Subsystem: Glyoxylate and dicarboxylate metabolism